An Integrated Analysis of Transcriptomics and Metabolomics Elucidates the Role and Mechanism of TRPV4 in Blunt Cardiac Injury
An Integrated Analysis of Transcriptomics and Metabolomics Elucidates the Role and Mechanism of TRPV4 in Blunt Cardiac Injury. Liancong Gao, et al. Metabolites. 2025 Aug;15(8). PMC12388018, F8

The metabolome transcriptome was combined to analyze the important pathways involved in the effect of TRPV4 on blunt cardiac injury: (A) tryptophan metabolism pathway; (B) protein digestion and absorption pathway
